microRNA: mmu-miR-148a-3p
Species: Mus musculus
Database: miRTarBase
Content: experimentally tested microRNA to target interactions; genes are those of the organism named

Repressed targets with strong evidence (7):
- Camk2a (calcium/calmodulin-dependent protein kinase II alpha): Luciferase reporter assay, qRT-PCR, Western blot (site CGGGGAUCUCCUGUCUGCACUGU, CGGGGAUCUCCUGUCUCCUCACU); PMID 21068402
- Dnmt1 (DNA methyltransferase 1): Luciferase reporter assay; Luciferase reporter assay, microarray, rna-seq; PMID 23532995, 31473306
- Kdm6b (KDM1 lysine (K)-specific demethylase 6B): Luciferase reporter assay, qRT-PCR, Western blot (site CTAGTCCGCCCACGCTGGGCGCGGCGGGGCCACCAGCACACGCCTA); PMID 20833714
- Met (met proto-oncogene, receptor tyrosine kinase): Luciferase reporter assay; PMID 24906954
- Pten (phosphatase and tensin homolog): Luciferase reporter assay, Microarray, Western blot; PMID 26791485
- Rock1 (Rho-associated coiled-coil containing protein kinase 1): Immunofluorescence, Luciferase reporter assay, qRT-PCR (site ACAUAUAAAAAUGUAUGCACUGU); PMID 22547064
- Wnt1 (WNT family member 1): Luciferase reporter assay, qRT-PCR, Western blot; PMID 26001136

Weak evidence from HITS-CLIP, PMID 19536157 (2):
- Grik3 (glutamate receptor, ionotropic, kainate 3)
- Tmem178b (transmembrane protein 178B)

Weak evidence from HITS-CLIP, PMID 21258322 (12):
Clca3a2, Zfp607a, Tbc1d24, Naip5, Itgb3, H2-T23, Ociad2, Gpr157, Scml4, Trim43b, Mrpl51, Hemk2

Weak evidence from HITS-CLIP, PMID 23142080 (3):
Rad51c, Ms4a15, Hpca

Weak evidence from HITS-CLIP, PMID 23597149 (2):
Ets1, Stxbp2

Weak evidence from HITS-CLIP, PMID 25083871 (8):
- Adam19 (ADAM metallopeptidase domain 19)
- Arrdc3 (arrestin domain containing 3)
- Mbp (myelin basic protein)
- Robo1 (roundabout guidance receptor 1)
- Cpm (carboxypeptidase M)
- Snx27 (sorting nexin family member 27)
- Ccna2 (cyclin A2)
- Ubap2l (ubiquitin-associated protein 2-like)

Weak evidence from qRT-PCR, PMID 26516227 (1):
Fcgr2b
